Amino acids and related molecules in an organism that the file does not name
Subsystem of Published model iCB925, a genome-scale metabolic model of an organism that the file does not name. It holds 1 reaction and 1 gene.
The model file names no subsystems; reactions are grouped by the subsystem or pathway that their identifiers have in BiGG, VMH, KEGG or MetaCyc, so a group may be only a fragment of its pathway.

reaction | equation | compartment | EC | gene rule | PMID
HIBD: 3 hydroxyisobutyrate dehydrogenase | 3hmp + nad ⇌ 2mop + h + nadh | cytoplasm | - | Cbei_0325 | -